Reaction: a cis,cis-delta15,33-C52:2-[acp] + Malonyl-acyl-carrierprotein- = a cis,cis-delta17,35-3-oxo-C54:2-[acp] + CO2 + ACP
Not balanced or not checked.

The same reaction in each source database:
- ModelSEED: Malonyl-acyl-carrierprotein- + a cis,cis-delta15,33-C52:2-[acp] = CO2 + ACP + a cis,cis-delta17,35-3-oxo-C54:2-[acp]

Names: cis,cis-delta17,35-3-oxo-C54:2-[acyl-carrier protein] synthase

Source identifiers: ModelSEED rxn48232
MetaNetX MNXR187877
